A human disease entry

[Genes]
- NPM-ALK (translocation) (ALK receptor tyrosine kinase)
- DUSP22-IRF4 (translocation) (dual specificity phosphatase 22)

[Drugs]
- Brentuximab vedotin

This disease is Anaplastic large-cell lymphoma.
KEGG disease H01601
Category: Cancer

Anaplastic large cell lymphoma (ALCL) is a lymphoid neoplasm characterized by a proliferation of large lymphoid cells, referred to as hallmark cells, with strong expression of CD30. The World Health Organization recognizes 3 entities: primary cutaneous ALCL (pcALCL), anaplastic lymphoma kinase (ALK)-positive ALCL, and, provisionally, ALK-negative ALCL. pcALCL presents in the skin and, while it may involve locoregional lymph nodes, rarely disseminates. ALK-positive ALCL, by definition overexpresses an ALK-fusion gene, typically via t(2;5)(p23;35) which fuses the ALK gene on chromosome 2 with the nucleophosmin (NPM) gene on chromosome 5, resulting in a NPM-ALK chimeric protein with constitutive tyrosine kinase activity. ALK-negative ALCLs lack ALK rearrangements and their genetic and clinical features are more variable. A subset of ALK-negative ALCLs has rearrangements at 6p25.3 involving DUSP22, a gene encoding a dual-specificity phosphatase that inhibits T-cell receptor signaling. DUSP22 rearrangements also are seen in a subset of pcALCLs.

[Parent group]
- Peripheral T cell lymphoma
- Non-Hodgkin lymphoma
- Non-Hodgkin lymphoma

[Classification]
- Human diseases > Cancers > Cancers of haematopoietic and lymphoid tissues
- Human diseases in ICD-11 classification > 02 Neoplasms > Neoplasms of haematopoietic or lymphoid tissues > Mature T-cell or NK-cell neoplasms > 2A90  Mature T-cell lymphoma, specified types, nodal or systemic
- Tumor markers [br08442.html]

[Comment]
- ICD-O-3: 9718/3 Primary cutaneous CD30+ T-cell lymphoproliferative disorder (C44._)
- ICD-O-3: 9702/3 Mature T-cell lymphoma, NOS
- ICD-O-3: 9714/3 Anaplastic large cell lymphoma, T cell and Null cell type

[Cross-references]
- ICD-11: 2A90.A 2A90.B
- ICD-10: C84.6 C84.7
- MeSH: D017728

[References]
- Hapgood G and Savage KJ. The biology and management of systemic anaplastic large cell lymphoma. Blood 126:17-25 (2015) PMID:25869285 [gene, drug]
- Vadakara J and Pro B. Targeting CD30 in anaplastic large cell lymphoma. Curr Hematol Malig Rep 7:285-91 (2012) PMID:23065407 [drug]
- Xing X and Feldman AL. Anaplastic large cell lymphomas: ALK positive, ALK negative, and primary cutaneous. Adv Anat Pathol 22:29-49 (2015) PMID:25461779 [description, gene, ICD-O-3]
- Eyre TA et al. Anaplastic lymphoma kinase-positive anaplastic large cell lymphoma: current and future perspectives in adult and paediatric disease. Eur J Haematol 93:455-68 (2014) PMID:24766435 [description, gene, ICD-O-3, drug]
- Gaulard P and de Leval L. ALK-negative anaplastic large-cell lymphoma. Blood 127:175-7 (2016) doi:10.1182/blood-2015-11-676916
